Organism: Lactobacillus casei ATCC 334
Source: RegPrecise 3
Regulator type: RNA regulatory element
Size: 2 genes in 1 operons
Method: comparative genomics reconstruction; positions are relative to the first gene's start codon

Regulated operons:
Operon rplM-rpsI
  Element: TGGTATTGTTTGCCC... at -77 (score 59.6)
  rplM (LSEI_2463): LSU ribosomal protein L13p (L13Ae)
  rpsI (LSEI_2462): SSU ribosomal protein S9p (S16e)

Regulon: L13_leader regulon
Biological process: Ribosome biogenesis
Regulator family: RF00555
Regulog: L13_leader - Lactobacillaceae
